LINC01198 (Homo sapiens): relations recorded in Comparative Toxicogenomics Database

LINC01198 is affected by S-(1,2-dichlorovinyl)-L-cysteine [PMID 35811015]; lipopolysaccharide [PMID 35811015]; triclosan [PMID 30510588].